An enzyme

## Reaction
* 2 S-adenosyl-L-methionine + C30 botryococcene = 2 S-adenosyl-L-homocysteine + 3,20-dimethyl-1,2,21,22-tetradehydro-2,3,20,21-tetrahydrobotryococcene (overall reaction)
* (1a) S-adenosyl-L-methionine + C30 botryococcene = S-adenosyl-L-homocysteine + 3-methyl-1,2-didehydro-2,3-dihydrobotryococcene
* (1b) S-adenosyl-L-methionine + 3-methyl-1,2-didehydro-2,3-dihydrobotryococcene = S-adenosyl-L-homocysteine + 3,20-dimethyl-1,2,21,22-tetradehydro-2,3,20,21-tetrahydrobotryococcene
* (2a) S-adenosyl-L-methionine + C30 botryococcene = S-adenosyl-L-homocysteine + 20-methyl-21,22-didehydro-20,21-dihydrobotryococcene
* (2b) S-adenosyl-L-methionine + 20-methyl-21,22-didehydro-20,21-dihydrobotryococcene = S-adenosyl-L-homocysteine + 3,20-dimethyl-1,2,21,22-tetradehydro-2,3,20,21-tetrahydrobotryococcene

## Reactions in KEGG
* 2 S-Adenosyl-L-methionine + C30 Botryococcene <=> 2 S-Adenosyl-L-homocysteine + 3,20-Dimethyl-1,2,21,22-tetradehydro-2,3,20,21-tetrahydrobotryococcene (R10199)
* S-Adenosyl-L-methionine + C30 Botryococcene <=> S-Adenosyl-L-homocysteine + 3-Methyl-1,2-didehydro-2,3-dihydrobotryococcene (R10195)
* S-Adenosyl-L-methionine + 3-Methyl-1,2-didehydro-2,3-dihydrobotryococcene <=> S-Adenosyl-L-homocysteine + 3,20-Dimethyl-1,2,21,22-tetradehydro-2,3,20,21-tetrahydrobotryococcene (R10196)
* S-Adenosyl-L-methionine + C30 Botryococcene <=> S-Adenosyl-L-homocysteine + 20-Methyl-21,22-didehydro-20,21-dihydrobotryococcene (R10197)
* S-Adenosyl-L-methionine + 20-Methyl-21,22-didehydro-20,21-dihydrobotryococcene <=> S-Adenosyl-L-homocysteine + 3,20-Dimethyl-1,2,21,22-tetradehydro-2,3,20,21-tetrahydrobotryococcene (R10198)

## Substrates
* S-adenosyl-L-methionine; C30 botryococcene; 3-methyl-1,2-didehydro-2,3-dihydrobotryococcene; 20-methyl-21,22-didehydro-20,21-dihydrobotryococcene

## Products
* S-adenosyl-L-homocysteine; 3,20-dimethyl-1,2,21,22-tetradehydro-2,3,20,21-tetrahydrobotryococcene; 3-methyl-1,2-didehydro-2,3-dihydrobotryococcene; 20-methyl-21,22-didehydro-20,21-dihydrobotryococcene

The enzyme described above: botryococcene C-methyltransferase
EC 2.1.1.263
Class: Transferases > Transferring one-carbon groups > Methyltransferases
Systematic name: S-adenosyl-L-methionine:botryococcene C-methyltransferase
Also called: TMT-3

## Comment
* Isolated from the green alga Botryococcus braunii BOT22. Shows a very weak activity with squalene.

## Orthologs
* botryococcene C-methyltransferase (TMT-3, K21542)

## History
* EC 2.1.1.263 created 2012

## References
* Niehaus TD et al. Functional identification of triterpene methyltransferases from Botryococcus braunii race B. J Biol Chem 287:8163-73 (2012) PMID:22241476
